Pathway figure: Metformin on atrial arrhythmias
Paper: Effects of metformin on atrial and ventricular arrhythmias: evidence from cell to patient. Teerapat Nantsupawat, et al. Cardiovasc Diabetol. 2020;19:198. PMC7687769, F1
Possible Homo sapiens genes, matched automatically to the figure's text: PIK3CA, PIK3CB, PIK3CD, PIK3CG, PIK3R3, PIK3R4, PIK3R5, PIK3R6, PIK3R1, PIK3R2, ACADVL, ATP8A2, SOD1, MCL1, INA, KCNN3, KCNE1, KCNN2, PAPSS2, SPHK2

Caption: Effects of metformin on atrial arrhythmias. Atrial fibrillation, obesity, insulin resistance, and diabetes mellitus can cause atrial structural, electrical, electromechanical, and autonomic adverse remodeling. These remodelings become arrhythmogenic substrates and set out a vicious cycle known as “AF begets AF”. Metformin exerts protective effects through various mechanisms. Red arrow shows adverse effects from atrial fibrillation, obesity, insulin resistance, and diabetes. Green rectangle shows pathway that metformin blocked. Solid green arrow shows protective mechanisms of metformin directly demonstrated from the studies in Tables and . Dotted green arrow indicates protective mechanism of metformin from other studies in the text
